Organism: Homo sapiens

Regulation collected from pathway and interaction resources:
- Binding partners, no direction known: BECN1 [SPIKE; PMID 20562859]

Intercellular roles and location: intracellular, plasma membrane transmembrane, transmembrane

Target: TRABD
Identifier: Q9H4I3
Protein name: TraB domain-containing protein